Organisms with evidence: Arabidopsis thaliana col, Glycine max, Ricinus communis
Source: MetaCyc

Reactions in order:
1. H+ + L-serine => ethanolamine + CO2 (EC 4.1.1.-)
   enzyme: serine decarboxylase, gene not recorded (protein serine decarboxylase subunit)
   enzyme: serine decarboxylase [Brassica napus], encoded by BnSDC
   enzyme: serine decarboxylase [Arabidopsis thaliana], encoded by AtSDC
2. ethanolamine + ATP => H+ + O-phosphoethanolamine + ADP (EC 2.7.1.82)
   enzyme: ethanolamine kinase, gene not recorded; inhibited by N-ethylmaleimide, EDTA, iodoacetamide
   enzyme: ethanolamine kinase, gene not recorded
   enzyme: ethanolamine kinase [Homo sapiens], encoded by ETNK1 (Q9HBU6); located in cytoplasm
   enzyme: ethanolamine kinase, gene not recorded; activated by EGTA; inhibited by Ca2+, o-phenanthroline
   enzyme: ethanolamine kinase [Medicago truncatula], encoded by TC96379
3. H+ + O-phosphoethanolamine + CTP => CDP-ethanolamine + diphosphate (EC 2.7.7.14)
   enzyme: CTP:ethanolaminephosphate cytidylyltransferase, gene not recorded (protein CDP-ethanolamine synthase); cofactors: Mg2+
   enzyme: ethanolamine-phosphate cytidylyltransferase [Arabidopsis thaliana], encoded by AT2G38670 (At2g38670)
   enzyme: ethanolamine-phosphate cytidylyltransferase [Homo sapiens], encoded by PCYT2 (Q99447); cofactors: Mg2+
4. a 1,2-diacyl-sn-glycerol + CDP-ethanolamine => an L-1-phosphatidylethanolamine + CMP + H+ (EC 2.7.8.1)
   enzyme: ethanolaminephosphotransferase, gene not recorded (protein aminoalcoholphosphotransferase); inhibited by CMP, Ca2+
   enzyme: 1,2-diacyl-sn-glycerol ethanolaminephosphotransferase [Homo sapiens], encoded by CEPT1 (PRO1101); cofactors: Mg2+; located in endoplasmic reticulum membrane
   enzyme: 1,2-diacyl-sn-glycerol ethanolaminephosphotransferase [Homo sapiens], encoded by EPT1 (Q9C0D9); cofactors: Mg2+
   enzyme: CDP-ethanolamine:1,2-diacyl-sn-glycerol ethanolaminephosphotransferase, gene not recorded (protein aminoalcoholphosphotransferase); inhibited by Ca2+, CMP
   enzyme: ethanolaminephosphotransferase [Arabidopsis thaliana], encoded by AAPT1, AAPT2

Genes (10): BnSDC, AtSDC, ETNK1, TC96379, AT2G38670, PCYT2, CEPT1, EPT1, AAPT1, AAPT2

This is the pathway phosphatidylethanolamine biosynthesis II

Identifier: PWY4FS-6
Synonyms: Kennedy pathway
Pathway class: Phosphatidylethanolamine Biosynthesis
Part of: superpathway of phospholipid biosynthesis II (plants)
Expected taxonomic range: Eukaryota
Key reactions: ethanolamine-phosphate cytidylyltransferase
References: PMID 17449644

Summary:
Phospholipids are the major structural components of biological membranes in plants, animals, and yeasts. In plants, phospholipids predominate extra-chloroplast membranes including the plasma membrane, mitochondria membrane, endoplasmic reticulum, and microsomal membrane, with phosphatidylcholine and phosphatidylethanolamine being the major constituents. Phospholipids are mostly synthesized in the endoplasmic reticulum membrane. Once synthesized, they are transported to other phospholipid containing membranes.

At least three different pathways contribute to the biosynthesis of an L-1-phosphatidylethanolamine in plants: The decarboxylation pathway ( phosphatidylethanolamine biosynthesis I), the O-phosphoethanolamine transfer pathway ( phosphatidylethanolamine biosynthesis II), and the base (head group) exchange pathway ( phosphatidylethanolamine biosynthesis III). The phosphoethanolamine transfer pathway (this one) is believed to be the major pathway in plants.
